TLRs/NODs and key intracellular signaling cascades
The immunobiology of cholangiocytes. Xian-Ming Chen, et al. Immunol Cell Biol. ;86(6):497-505. PMC2652127, Figure 2

TLRs/NODs and key intracellular signaling cascades. TLRs recognize distinct pathogen patterns and recruit a set of adaptor proteins to form the signalosome complex. Following receptor ligation and recruitment of receptor adaptor proteins, signaling to IKK proceeds through TRAF/RIP complexes, generally in conjunction with TAK1, leading to canonical NF-κB signaling, or through TRAFs and NIK leading to the noncanonical NF-κB pathway. NODs recognize intracellular pathogen molecules and recruit RIP2 to activate NF-κB. Activation of IKK results in IκB phosphorylation and degradation in the canonical pathway or p100 processing to p52 in the noncanonical pathway and consequently, nuclear translocation of phophorylated NF-κB dimers. Those NF-κB dimmers bind to κB DNA elements and regulate gene expression. TAK1 can also trigger activation of MAPKs leading to the activator protein-1-associated gene regulation. AP-1, activator protein-1; IκB, inhibitory protein kappaB; IKK, inhibitor of kappaB kinase; NF-κB, nuclear-factor κB; NIK, NF-kappaB-inducing kinase; NODs, nucleotide-binding oligomerization domain proteins; RIP, receptor-interacting protein; TAK, transforming growth factor-beta-activated kinase; TLRs, Toll-like receptors; TRAF, TNFR-associated factor; TRIF, Toll/interlukin-1 receptor domain-containing adaptor molecule-1.
